RHEA:37459: diphosphoinositol-pentakisphosphate 1-kinase

Enzyme classification: EC 2.7.4.24, diphosphoinositol-pentakisphosphate 1-kinase
Equation: 1D-myo-inositol hexakisphosphate + ATP = 1-diphospho-1D-myo-inositol 2,3,4,5,6-pentakisphosphate + ADP
Left side:
- 1D-myo-inositol hexakisphosphate [myo-inositol hexakisphosphate(12−)]: CHEBI:58130; formula C6H6O24P6, charge -12; SMILES O=P([O-])([O-])O[C@H]1[C@H](OP(=O)([O-])[O-])[C@@H](OP(=O)([O-])[O-])[C@H](OP(=O)([O-])[O-])[C@@H](OP(=O)([O-])[O-])[C@H]1OP(=O)([O-])[O-]
- ATP [ATP(4−)]: CHEBI:30616; formula C10H12N5O13P3, charge -4; SMILES Nc1ncnc2c1ncn2[C@@H]1O[C@H](COP(=O)([O-])OP(=O)([O-])OP(=O)([O-])[O-])[C@@H](O)[C@H]1O
Right side:
- 1-diphospho-1D-myo-inositol 2,3,4,5,6-pentakisphosphate [1-diphospho-1D-myo-inositol 2,3,4,5,6-pentakisphosphate(13−)]: CHEBI:74946; formula C6H6O27P7, charge -13; SMILES O=P([O-])([O-])O[C@@H]1[C@@H](OP(=O)([O-])[O-])[C@@H](OP(=O)([O-])[O-])[C@@H](OP(=O)([O-])OP(=O)([O-])[O-])[C@H](OP(=O)([O-])[O-])[C@H]1OP(=O)([O-])[O-]
- ADP [ADP(3−)]: CHEBI:456216; formula C10H12N5O10P2, charge -3; SMILES Nc1ncnc2c1ncn2[C@@H]1O[C@H](COP(=O)([O-])OP(=O)([O-])[O-])[C@@H](O)[C@H]1O
Reaction SMILES (left to right): O=P([O-])([O-])O[C@H]1[C@H](OP(=O)([O-])[O-])[C@@H](OP(=O)([O-])[O-])[C@H](OP(=O)([O-])[O-])[C@@H](OP(=O)([O-])[O-])[C@H]1OP(=O)([O-])[O-].NC1=NC=NC2=C1N=CN2[C@@H]1O[C@H](COP(=O)([O-])OP(=O)([O-])OP(=O)([O-])[O-])[C@@H](O)[C@H]1O>>O=P([O-])([O-])O[C@@H]1[C@@H](OP(=O)([O-])[O-])[C@@H](OP(=O)([O-])[O-])[C@@H](OP(=O)([O-])OP(=O)([O-])[O-])[C@H](OP(=O)([O-])[O-])[C@H]1OP(=O)([O-])[O-].NC1=NC=NC2=C1N=CN2[C@@H]1O[C@H](COP(=O)([O-])OP(=O)([O-])[O-])[C@@H](O)[C@H]1O
Status: approved, chemically balanced.
Gene Ontology function: GO:0052723 inositol hexakisphosphate 1-kinase activity
Cross-references: Reactome R-HSA-1855216.3; MetaCyc RXN-10972; KEGG R05799

Enzymes curated in Swiss-Prot (16 proteins, 12 organisms):
- Arabidopsis thaliana (Mouse-ear cress): VIP1, Inositol hexakisphosphate and diphosphoinositol-pentakisphosphate kinase VIP1 (F4J8C6; experimental; PMID:25231822); VIP2, Inositol hexakisphosphate and diphosphoinositol-pentakisphosphate kinase VIP2 (Q84WW3; physiological direction left-to-right; experimental; PMID:25231822)
- Homo sapiens (Human): PPIP5K2, Inositol hexakisphosphate and diphosphoinositol-pentakisphosphate kinase 2 (O43314; physiological direction left-to-right; experimental; PMID:21222653, PMID:29590114); PPIP5K1, Inositol hexakisphosphate and diphosphoinositol-pentakisphosphate kinase 1 (Q6PFW1; physiological direction left-to-right; experimental; PMID:17690096, PMID:17702752, PMID:18981179, PMID:21222653)
- Mus musculus (Mouse): Ppip5k1, Inositol hexakisphosphate and diphosphoinositol-pentakisphosphate kinase 1 (A2ARP1; physiological direction left-to-right; by similarity); Ppip5k2, Inositol hexakisphosphate and diphosphoinositol-pentakisphosphate kinase 2 (Q6ZQB6; physiological direction left-to-right; experimental; PMID:17690096)
- Saccharomyces cerevisiae (strain ATCC 204508 / S288c) (Baker's yeast): VIP1, Inositol hexakisphosphate and diphosphoinositol-pentakisphosphate kinase (Q06685; physiological direction left-to-right; experimental; PMID:17412958)
- Bos taurus (Bovine): PPIP5K1, Inositol hexakisphosphate and diphosphoinositol-pentakisphosphate kinase 1 (A7Z050; physiological direction left-to-right; by similarity)
- Caenorhabditis elegans: F46F11.1, Inositol hexakisphosphate and diphosphoinositol-pentakisphosphate kinase (P91309; physiological direction left-to-right; by similarity)
- Drosophila melanogaster (Fruit fly): l(1)G0196, Inositol hexakisphosphate and diphosphoinositol-pentakisphosphate kinase (Q9VR59; physiological direction left-to-right; by similarity)
- Pongo abelii (Sumatran orangutan) (Pongo pygmaeus abelii): PPIP5K1, Inositol hexakisphosphate and diphosphoinositol-pentakisphosphate kinase 1 (Q5RDF1; physiological direction left-to-right; by similarity); PPIP5K2, Inositol hexakisphosphate and diphosphoinositol-pentakisphosphate kinase 2 (Q5REW0; physiological direction left-to-right; by similarity)
- Rattus norvegicus (Rat): Ppip5k1, Inositol hexakisphosphate and diphosphoinositol-pentakisphosphate kinase 1 (P0C644; physiological direction left-to-right; by similarity)
- Schizosaccharomyces pombe (strain 972 / ATCC 24843) (Fission yeast): asp1, Inositol hexakisphosphate and diphosphoinositol-pentakisphosphate kinase (O74429; physiological direction left-to-right; by similarity)
- Verticillium dahliae (strain VdLs.17 / ATCC MYA-4575 / FGSC 10137) (Verticillium wilt): ASP1, Inositol hexakisphosphate and diphosphoinositol-pentakisphosphate kinase ASP+ (G2XJV9; physiological direction left-to-right; by similarity)
- Xenopus laevis (African clawed frog): ppip5k2, Inositol hexakisphosphate and diphosphoinositol-pentakisphosphate kinase 2 (Q5XHF8; physiological direction left-to-right; by similarity)

Literature: PMID:22119861, PMID:18981179
